# Tamalin-mGluR1a complex
Organism: Rattus norvegicus
Source: CORUM 5.0

Subunits:
- Grm1
- Tamalin